Organism: Homo sapiens

Regulation collected from pathway and interaction resources:
1. MARCHF9 (E3 ubiquitin-protein ligase MARCHF9) inhibits [this gene product] [SIGNOR; PMID 19457934]
2. E2F4 (Transcription factor E2F4) regulates transcription of [this gene product] [HTRIdb; PMID 17531812]

Intercellular roles and location: cell surface, extracellular, plasma membrane, plasma membrane transmembrane, receptor, transmembrane, transmembrane predicted

Target: FCRL2
Identifier: Q96LA5
Protein name: Fc receptor-like protein 2